Deposition of Energy Leading to Learning and Memory Impairment (part 2 of 2)
Essentiality
Support for Essentiality of KEs | Defining Question | High (Strong) | Moderate | Low (Weak)
Are downstream KEs and/or the AO prevented if an upstream KE is blocked? | Direct evidence from specifically designed experimental studies illustrating essentiality for at least one of the important KEs | Indirect evidence that sufficient modification of an expected modulating factor attenuates or augments a KE | No or contradictory experimental evidence of the essentiality of any of the KEs
MIE, KE#1686: Deposition of energy | Moderate Deposition of energy is difficult to test for essentiality as deposition of energy is a physical stressor and cannot be blocked/decreased using chemicals. In the absence of energy deposition or presence of shielding as demonstrated there should be no alterations to the relevant downstream KE.
KE#1392: Oxidative stress | Moderate Treatments with antioxidants, which reduce oxidative stress, attenuate downstream microglial activation and DNA strand breaks.
KE#1635: Increase, DNA Strand Breaks | Moderate Prevention of DNA strand breaks, for example treatment with mesenchymal stem cell-conditioned medium or minocycline, has restored altered signaling and prevented abnormal neural remodeling.
KE#2244: Altered Stress Response Signaling | Moderate Knockout models or inhibition of key signaling molecules, have all been shown to influence the effects of altered stress response signaling on abnormal neural remodeling through the attenuation of stressor-induced changes in neuronal morphology and growth. The KE has also been shown to be modulated by sex and exercise.
KE#1492: Tissue Resident Cell Activation | Moderate For example, the attenuation of the activation of tissue-resident cells and consequent reduction in pro- inflammatory mediators has been reported using multiple drugs
KE#2097: Increase, Pro-inflammatory Mediators | Moderate Treatments with anti-inflammatory drugs, antioxidants or hormones have influenced the effects of pro- inflammatory mediators and improved neuronal structure and function. Anti-inflammatory drugs have also influenced the effects of pro-inflammatory mediators and rescued the impairments seen in learning and memory.
KE#2098: Increase, Abnormal Neural Remodeling | Moderate No identified studies describe essentiality of neural remodeling as it cannot be blocked / decreased using chemicals.

Known modulating factors:
Multiple factors can modulate this AOP, most of which are listed in the table below. Other modulating factors that influence the AOP are knockout models or receptor antagonists (Tian et al., 2020; Chow, Li and Wong, 2000; Limoli et al., 2004; Eom et al., 2016; Kanzawa et al., 2006; Zhang et al. 2018; Green et al., 2012; Ryan et al., 2013; Wu et al., 2012; Chen and Palmer, 2013; Shi et al., 2017).
Modulating Factor | MF details | Effects on the KER | References
Antioxidants | Catalase, glutathione peroxidase, superoxide dismutase, peroxiredoxins, vitamins E, C, carotene, lutein, zeaxanthin, selenium, zinc, alpha-lipoic acid, melatonin, gingko biloba leaf, fermented gingo biloba leaf, Nigella sativa oil, thymoquinone, ferulic acid, Kukoamine A, curcumin, high antioxidant diet, α-tocopherol, α-lipoic acid | Adding or withholding antioxidants will decrease or increase the level of oxidative stress respectively | Zigman et al., 1995; Belkacémi et al., 2001; Chitchumroonchokchai et al., 2004; Fatma et al., 2005; Jiang et al., 2006; Fletcher, 2010; Karimi et al., 2017; El-Mesallamy et al., 2018; Hua et al., 2019; Kang et al., 2020; Yang et al., 2020; Manda et al., 2008; Limoli et al., 2007; Manda et al., 2007a; Ismail et al., 2016; Demir et al., 2019; Chen et al., 2021, Zhang et al., 2017, Wang et al., 2017; Daverey & Agrawal, 2016, Ávila-Escalante et al., 2020, Hladik & Tapio, 2016, Manda et al., 2007b
Drugs | Modulators of tissue resident cell activation (e.g. tamoxifen, retinoic acid, NAC, SP 600125, NS-398), pro-inflammatory mediators (e.g. MW-151, lidocaine, E-EPA, NSPP, α-MSH), and drugs that inhibit DNA damage (lithium chloride, minocycline). | Several drugs have attenuated the activation of tissue-resident cells and reduced the levels of pro-inflammatory mediators to consequently ameliorate the downstream KE. Drugs that inhibit DNA damage reduced the expression of γ-H2AX and reduced cellular apoptosis. | Liu et al., 2010; van Neerven et al., 2010; Komatsu et al., 2017; Ramanan, 2008; Kyrkanides et al., 2002; Bhat et al., 2020; Gonzalez et al., 2009; Jenrow et al., 2013; Taepavarapruk & Song, 2010; Tan et al., 2014; Zhang et al., 2017; Zanni et al., 2015
Age | Age of organism | Aging can impact multiple KEs. For example, older organisms have lower levels of antioxidants and an increased likelihood of oxidative stress. Older age is also associated with greater tissue resident cell activation and aging tissue becomes more sensitive to immune signals and increases inflammation. Age is associated with reduced hippocampal neurogenesis and greater radiation-related decrements in learning and memory. | Liguori et al., 2018; Hanslik, Marino & Ulland, 2021; Casciati et al., 2016; Patterson, 2015; Barrientos et al., 2009; Barrientos et al., 2012.
Sex | Sex of organism | The sex of the organism studied can impact several KEs. For example, male mice typically showed an increase in microglia activation, while female mice showed no significant changes. Female mice were also protected from radiation-induced impairments in learning and memory. However, not all studies found this trend. | Krukowski et al., 2018a; Parihar et al., 2020; Raber et al., 2019
Prior Disease | Neurodegenerative diseases like Alzheimer’s and Parkinson’s | Generates an environment of increased oxidative stress and promotes the activation of glial cells. | Hanslik, Marino & Ulland, 2021
Genetics | Polymorphism that increases the expression of the APOE4 gene increases the risk of developing Alzheimer’s diseases, which generally consists of a decline in memory, thinking and language. MicroRNA expression such as miR-711. | In homozygous human APOE4 knock-in mice, a dramatic increase in pro-inflammatory cytokines TNF-alpha, IL-1β and IL-6 was seen after LPS injection compared to the APOE2 and APOE3 alleles, suggesting that APOE4 is implicated in a greater inflammatory response. Inhibition of miR-711 reduced DNA damage responses and signaling molecules. | Hunsberger et al., 2019; Zhu et al., 2012; Sabirzhanov et al., 2020
Exercise | Forced running in 30-min intervals twice per day, 5 times per week for 3 weeks. | Forced running after irradiation completely restored the levels of the signaling molecules in the BDNF-pCREB pathway and slightly restored neurogenesis. | Ji et al., 2014

Quantitative considerations:
Overall quantitative understanding for the KERs in the AOP is low. Despite evidence supporting the KERs, there is limited understanding of the trends of the relationships between KEs. In the KERs of this AOP, there are positive relationships between the KEs (i.e., an increase in the upstream KE elicits a change in the downstream KE); however, the trends and shapes of the relationships are not well established due to differences in experimental parameters, such as model, radiation type, doses, dose rate, and time of measurements. The measures of the KEs cannot be precisely predicted based on relevant measures of the other KEs in the KER and the quantitative descriptions does not account for all known modulating factors and feedback or feedforward mechanisms.
Review of the Quantitative Understanding for each KER | Defining Question | High (Strong) | Moderate | Low (Weak)
To what extent can a change in a KEdownstream can be predicted for a KEupstream? With what precision the uncertainty in the prediction of the KEdownstream can be quantified? To what extent are the known modulating factors of feedback mechanisms accounted for? To what extent to which the relationships described can be reliably generalized across the applicability domain of the KER? | Change in KEdownstream can be precisely predicted based on a relevant measure of KEupstream; Uncertainty in the quantitative prediction can be precisely estimated from the variability in the relevant KEupstream measure; Known modulating factors and feedback/ feedforward mechanisms are accounted for in the quantitative description; Evidence that the quantitative relationship between the KEs generalizes across the relevant applicability domain of the KER | Change in KEdownstream can be precisely predicted based on relevant measure of KEupstream; Uncertainty in the quantitative prediction is influenced by factors other than the variability in the relevant KEupstream measure; Quantitative description does not account for all known modulating factors and/or known feedback/ feedforward mechanisms; Quantitative relationship has only been demonstrated for a subset of the overall applicability domain of the KER | Only a qualitative or semi-quantitative prediction of the change in KEdownstream can be determined from a measure of KEupstream; Known modulating factors and feedback/ feedforward mechanisms are not accounted for; Quantitative relationship has only been demonstrated for a narrow subset of the overall applicability domain of the KER
Deposition of Energy (MIE, KE#1686) → Oxidative Stress (KE#1392) | Moderate The evidence for this KER suggests that increased deposition of energy elicits increased oxidative stress, and this is supported by measurements from a large range of doses and dose rates. Despite a large amount of available evidence, the shape of the relationship is not clear, and may depend on the endpoints used to measure oxidative stress.
Deposition of Energy (MIE, KE#1686) → Tissue Resident Cell Activation (KE#1492) | Moderate Despite a moderate amount of evidence supporting this KER such that increased deposition of energy leads to increased tissue resident cell activation, no clear trends have been established to allow for prediction of the precise amount of tissue resident cell activation based on the deposition of energy. It is likely that the abundance of tissue resident cell activation depends on the biological model, radiation type, radiation dose range and radiation dose rate.
Oxidative Stress (KE#1392) → Increase, DNA Strand Breaks (KE#1635) | Moderate There are models available that predict DNA strand breaks after deposition of energy; however the exact contribution of indirect DNA damage from oxidative stress is unknown. The quantitative understanding of the relationship depends on the biological target, the radiation quality, and the dose.
Increase, DNA Strand Breaks (KE#1635) → Altered Stress Response Signaling (KE#2244) | Low There are no trends or mathematical models that describe this relationship. Quantitative relationships between these two KEs depend on experimental model and dose.
Oxidative Stress (KE#1392) → Tissue Resident Cell Activation (KE#1492) | Low Overall, the evidence suggests that there is a positive relationship between increased oxidative stress and tissue resident cell activation. However, studies often report a single dose or time-point, making it difficult to quantitatively predict the amount of tissue resident cell activation after an increase in oxidative stress.
Oxidative Stress (KE#1392) → Altered Stress Response Signaling (KE#2244) | Low A precise quantitative relationship between oxidative stress and altered stress response signalingis difficult to determine because each study uses a different experimental design. The exact changes to signaling pathways due to oxidative stress will depend on the cell type and species. In addition, modulating factors are often not indicated or accounted for in studies.
Altered Stress Response Signaling (KE#2244) → Increase, Abnormal Neural Remodeling (KE#2098) | Low The complexity of the many synergistic and antagonistic signaling pathways influenced by a stressor will lead to a cumulative change not representative of the change to a single or a few signaling pathways. Therefore, no trend or mathematical model has been established to quantitatively determine the relationship between altered stress response signaling and endpoints related to abnormal neural remodeling.
Tissue Resident Cell Activation (KE#1492) → Increase, Pro-inflammatory Mediators (KE#2097) | Low Despite evidence to show that tissue-resident cell activation leads to an increase in pro-inflammatory mediators, it is difficult to compare results and identify a trend as each study uses different models, stressors, doses and time scales. No trend or mathematical model has been established to quantitatively determine the increase in pro-inflammatory mediators after glial cell activation.
Increase, Pro-inflammatory Mediators (KE#2097) → Increase, Neural Remodeling (KE#2098) | Low Despite studies showing time concordance, no trends or mathematical models have been established that can describe the relationship between increased pro-inflammatory mediators and abnormal neural remodeling.
Increase, Abnormal Neural Remodeling (KE#2098) → Impairment, Learning and Memory (AO, KE#341) | Low Although a linear relationship was found between reductions in spine density and impairment on a test of learning and memory, no further trends have been established. There may be sex-, dose-, time- and radiation type-dependent differences in the effects of ionizing radiation on abnormal neural remodeling to impairment in learning and memory.
Deposition of Energy (MIE, KE#1686) → Increase, Abnormal Neural Remodeling (KE#2098) | Low Evidence in support of this KER suggests that deposition of energy elicits a dose-dependent change in neural remodeling. However, the evidence base for the KER has some inconsistencies. In addition, the age of the subjects may impact the trend of the relationship. Ultimately the shape of the trend between the two KEs is unclear and may depend on the biological model used, age of the subjects, type of radiation and radiation dose/dose-rate.
Deposition of Energy (MIE, KE#1686) → Impairment, Learning and Memory (AO, KE#341) | Low Deposition of energy from ionizing radiation is consistently shown to impair learning and memory. However, no trend or mathematical model has been established to accurately describe this relationship. Much of the evidence for this KER comes from different experimental model species, exposures, time scales and cognitive function tests to assess the AO, making comparisons between studies and quantitative model development difficult.
Deposition of Energy (MIE, KE#1686) → Increase, DNA Strand Breaks (KE#1635) | High There are models available that predict DNA strand breaks after deposition of energy due to exposure to ionizing radiation. The quantitative understanding of the relationship depends on the biological target, the radiation quality, and the dose and these have been well studied.
Increase, DNA Strand Breaks (KE#1635) → Increase, Abnormal Neural Remodeling (KE#2098) | Low There are multiple studies that report abnormal neural remodeling in response to DNA strand breaks. However, no trend or mathematical model has been established to accurately describe this relationship.
Pro-inflammatory Mediators (KE#2097) → Impairment, Learning and Memory (AO, KE#341) | Low Most studies report that an increase in pro-inflammatory mediators to impaired learning and memory; however, semi-quantitative measurements have been described for either upstream or downstream KE. Some, but not all, known modulating factors have been accounted for, mainly consisting of anti-inflammatory treatments. No trends or quantitative models have described this relationship.

Potential applications:
This AOP was developed to bring together mechanistic knowledge in the area of impairments in learning and memory from exposure to radiation. It includes studies from multiple species at multiple life stages and radiation exposures that contain different doses, dose-rates, and radiation qualities. Relevant studies have been selected, consolidated, and reported using the framework.
There are multiple considerations for potential applications of the AOP. Since exposure to radiation can occur in humans from multiple events, including occupational settings, accidental exposures, nuclear events, radiotherapy treatment and space travel, understanding its impact on CNS structure and function is essential. This AOP outlines a biological framework for the connection between the MIE and AO. It can be expanded to other pathophysiologies of the CNS. The qualitative information presented within each KER can be used to inform on risk-model strategies, countermeasure development, and identification of gaps in the evidence base where more research is necessary. Importantly, this AOP is a dynamic document so it can be modified as new evidence emerges.

References:
Acharya, M. M. et al. (2010), "Consequences of ionizing radiation-induced damage in human neural stem cells", Free Radical Biology and Medicine, Vol. 49/12, Pergamon, https://doi.org/10.1016/j.freeradbiomed.2010.08.021.
Ahmadi, M. et al. (2022), “Early responses to low-dose ionizing radiation in cellular lens epithelial models”, Radiation research, Vol. 197/1, Radiation Research Society, Bozeman, https://doi.org/10.1667/RADE-20-00284.1
Antonelli, A.F. et al. (2015), "Induction and Repair of DNA DSB as Revealed by H2AX Phosphorylation Foci in Human Fibroblasts Exposed to Low- and High-LET Radiation: Relationship with Early and Delayed Reproductive Cell Death", Radiation Research, Vol 183/4, BioOne, Washington, httrps://doi.org/10.1667/RR13855.1.
Azimzadeh, O. et al. (2015), "Integrative proteomics and targeted transcriptomics analyses in cardiac endothelial cells unravel mechanisms of long-term radiation-induced vascular dysfunction", Journal of Proteome Research, Vol. 14/2, American Chemical Society, Washington, https://doi.org/10.1021/pr501141b
Balasubramanian, D (2000), “Ultraviolet radiation and cataract”, Journal of ocular pharmacology and therapeutics, Vol. 16/3, Mary Ann Liebert Inc., Larchmont, https://doi.org/10.1089/jop.2000.16.285.
Bálentová, S. and M. Adamkov. (2020), "Pathological changes in the central nervous system following exposure to ionizing radiation", Physiological Research, Czech Academy of Sciences, https://doi.org/10.33549/PHYSIOLRES.934309.
Barrientos, R. M. et al. (2009), "Time course of hippocampal IL-1 β and memory consolidation impairments in aging rats following peripheral infection", Brain, Behavior, and Immunity, Vol. 23/1, Elsevier, Amsterdam, https://doi.org/10.1016/j.bbi.2008.07.002.
Barrientos, R. M. et al. (2012), "Aging-related changes in neuroimmune-endocrine function: Implications for hippocampal-dependent cognition", Hormones and Behavior, Vol. 62/3, Elsevier, Amsterdam, https://doi.org/10.1016/j.yhbeh.2012.02.010.
Belkacémi, Y. et al. (2001), “Lens epithelial cell protection by aminothiol WR-1065 and anetholedithiolethione from ionizing radiation”, International journal of cancer, Vol. 96, John Wiley & Sons, Ltd., Hoboken, https://doi.org/10.1002/ijc.10346.
Betlazar, C. et al. (2016), "The impact of high and low dose ionising radiation on the central nervous system", Redox Biology, Vol. 9, Elsevier, Amsterdam, https://doi.org/10.1016/j.redox.2016.08.002.
Bhat, K. et al. (2020), "1-[(4-Nitrophenyl)sulfonyl]-4-phenylpiperazine treatment after brain irradiation preserves cognitive function in mice", Neuro-Oncology, Vol. 22/10, Oxford University Press, Oxford, https://doi.org/10.1093/neuonc/noaa095.
Brooks, A.L., D.G. Hoel & R.J. Preston (2016), "The role of dose rate in radiation cancer risk: evaluating the effect of dose rate at the molecular, cellular and tissue levels using key events in critical pathways following exposure to low LET radiation.", International Journal of Radiation Biology, Vol. 92/8, Taylor & Francis, London, doi:10.1080/09553002.2016.1186301.
Casciati, A. et al. (2016), "Age-related effects of X-ray irradiation on mouse hippocampus", Oncotarget, Vol. 7/19, https://doi.org/10.18632/oncotarget.8575.
Cekanaviciute, E., S. Rosi and S. V. Costes. (2018), "Central nervous system responses to simulated galactic cosmic rays", International Journal of Molecular Sciences, Multidisciplinary Digital Publishing Institute (MDPI) AG, Basel, https://doi.org/10.3390/ijms19113669.
Chen, Z. and T. D. Palmer. (2013), "Differential roles of TNFR1 and TNFR2 signaling in adult hippocampal neurogenesis", Brain, Behavior, and Immunity, Vol. 30, Elsevier Inc., Amsterdam, https://doi.org/10.1016/j.bbi.2013.01.083.
Chen, Y. et al. (2021), “Effects of neutron radiation on Nrf2-regulated antioxidant defense systems in rat lens”, Experimental and therapeutic medicine, Vol. 21/4, Spandidos Publishing Ltd, Athens, https://doi.org/10.3892/etm.2021.9765.
Chitchumroonchokchai, C. et al. (2004), “Xanthophylls and α-tocopherol decrease UVB-induced lipid peroxidation and stress signaling in human lens epithelial cells”, The Journal of Nutrition, Vol. 134/12, American Society for Nutritional Sciences, Bethesda, https://doi.org/10.1093/jn/134.12.3225.
Chow, B. M., Y.-Q. Li and C. S. Wong. (2000), "Radiation-induced apoptosis in the adult central nervous system is p53-dependent", Cell Death & Differentiation, Vol. 7/8, Springer Nature, https://doi.org/10.1038/sj.cdd.4400704.
Cucinotta, F. A. et al. (2014), "Space radiation risks to the central nervous system", Life Sciences in Space Research, Vol. 2, Elsevier Ltd, Amsterdam, https://doi.org/10.1016/j.lssr.2014.06.003.
Daverey, A. and S. K. Agrawal. (2016), "Curcumin alleviates oxidative stress and mitochondrial dysfunction in astrocytes", Neuroscience, Vol. 333, https://doi.org/10.1016/j.neuroscience.2016.07.012.
Davis, S. and S. Laroche. (2006), "Mitogen-activated protein kinase/extracellular regulated kinase signalling and memory stabilization: a review", Genes, Brain and Behavior, Vol. 5, Wiley, https://doi.org/10.1111/j.1601-183X.2006.00230.x.
de Jager, T. L., A. E. Cockrell, S. S. Du Plessis (2017), “Ultraviolet Light Induced Generation of Reactive Oxygen Species”, in: Ultraviolet Light in Human Health, Diseases and Environment, vol 996. Springer Cham, https://doi.org/10.1007/978-3-319-56017-5_2.
Demir, E. et al. (2020), “Nigella sativa oil and thymoquinone reduce oxidative stress in the brain tissue of rats exposed to total head irradiation”, International journal of radiation biology, Vol. 96/2, Informa, London, https://doi.org/10.1080/09553002.2020.1683636.
Deng, Z. et al. (2012), "Radiation-Induced c-Jun Activation Depends on MEK1-ERK1/2 Signaling Pathway in Microglial Cells", (I. Ulasov, Ed.) PLoS ONE, Vol. 7/5, https://doi.org/10.1371/journal.pone.0036739.
Desai, R. I. et al. (2022), "Impact of spaceflight stressors on behavior and cognition: A molecular, neurochemical, and neurobiological perspective", Neuroscience & Biobehavioral Reviews, Vol. 138, Elsevier, Amsterdam, https://doi.org/10.1016/j.neubiorev.2022.104676.
Dong, X. et al. (2015), "Relationship between irradiation-induced neuro-inflammatory environments and impaired cognitive function in the developing brain of mice", International Journal of Radiation Biology, Vol. 91/3, Informa Healthcare, London, https://doi.org/10.3109/09553002.2014.988895.
El-Missiry, M. A. et al. (2018), "Neuroprotective effect of epigallocatechin-3-gallate (EGCG) on radiation-induced damage and apoptosis in the rat hippocampus", International Journal of Radiation Biology, Vol. 94/9, https://doi.org/10.1080/09553002.2018.1492755.
Eom, H. S. et al. (2015), "Ionizing radiation induces neuronal differentiation of Neuro-2a cells via PI3-kinase and p53-dependent pathways", International Journal of Radiation Biology, Vol. 91/7, Informa, London, https://doi.org/10.3109/09553002.2015.1029595.
Falcicchia, C. et al. (2020), "Involvement of p38 MAPK in Synaptic Function and Dysfunction", International Journal of Molecular Sciences, Vol. 21/16, MDPI, Basel, https://doi.org/10.3390/ijms21165624.
Fatma, N. et al. (2005), “Impaired homeostasis and phenotypic abnormalities in Prdx6-/- mice lens epithelial cells by reactive oxygen species: Increased expression and activation of TGFβ”, Cell death and differentiation, Vol. 12, Nature Portfolio, London, https://doi.org/10.1038/sj.cdd.4401597.
Fishman, K. et al. (2009), "Radiation-induced reductions in neurogenesis are ameliorated in mice deficient in CuZnSOD or MnSOD", Free Radical Biology and Medicine, Vol. 47/10, https://doi.org/10.1016/j.freeradbiomed.2009.08.016.
Fletcher, A. E (2010), “Free radicals, antioxidants and eye diseases: evidence from epidemiological studies on cataract and age-related macular degeneration”, Ophthalmic Research, Vol. 44, Karger International, Basel, https://doi.org/10.1159/000316476.
Ganea, E. and J. J. Harding (2006), “Glutathione-related enzymes and the eye”, Current eye research, Vol. 31/1, Informa, London, https://doi.org/10.1080/02713680500477347.
Giedzinski, E. et al. (2005), “Efficient production of reactive oxygen species in neural precursor cells after exposure to 250 MeV protons”, Radiation research, Vol. 164/4, Radiation Research Society, Bozeman, https://doi.org/10.1667/rr3369.1.
Gonzalez, P. V. et al. (2009), "Memory impairment induced by IL-1β is reversed by α-MSH through central melanocortin-4 receptors", Brain, Behavior, and Immunity, Vol. 23/6, Elsevier, Amsterdam, https://doi.org/10.1016/j.bbi.2009.03.001.
Green, H. F. et al. (2012), "A role for interleukin-1β in determining the lineage fate of embryonic rat hippocampal neural precursor cells", Molecular and Cellular Neuroscience, Vol. 49/3, Elsevier Inc., Amsterdam, https://doi.org/10.1016/j.mcn.2012.01.001.
Greene-Schloesser, D. et al. (2012), "Radiation-induced brain injury: A review", Frontiers in Oncology, Vol. 2, Frontiers, Lausanne, https://doi.org/10.3389/fonc.2012.00073.
Hanslik, K. L., K. M. Marino and T. K. Ulland. (2021), "Modulation of Glial Function in Health, Aging, and Neurodegenerative Disease", Frontiers in Cellular Neuroscience, Vol. 15, https://doi.org/10.3389/fncel.2021.718324.
Hamada, N. et al. (2006), “Histone H2AX phosphorylation in normal human cells irradiated with focused ultrasoft X rays: evidence for chromatin movement during repair”, Radiation Research, Vol. 166/1, Radiation Research Society, United States, https://doi.org/10.1667/RR3577.1
Hladik, D. and S. Tapio. (2016), "Effects of ionizing radiation on the mammalian brain", Mutation Research - Reviews in Mutation Research, Vol. 770, Elsevier B.V., Amsterdam, https://doi.org/10.1016/j.mrrev.2016.08.003.
Huang, Y. et al. (2021), "Mesenchymal Stem Cell-Conditioned Medium Protects Hippocampal Neurons From Radiation Damage by Suppressing Oxidative Stress and Apoptosis", Dose-Response, Vol. 19/1, SAGE publications, https://doi.org/10.1177/1559325820984944.
Hua, H. et al. (2019), “Protective effects of lanosterol synthase up-regulation in UV-B-induced oxidative stress”, Frontiers in pharmacology, Vol. 10, Frontiers Media SA, Lausanne, https://doi.org/10.3389/fphar.2019.00947.
Hunsberger, H. C. et al. (2019), "The role of APOE4 in Alzheimer’s disease: strategies for future therapeutic interventions", Neuronal Signaling, Vol. 3/2, Portland Press, London, https://doi.org/10.1042/NS20180203.
Hwang, S. Y. et al. (2006), "Ionizing radiation induces astrocyte gliosis through microglia activation", Neurobiology of Disease, Vol. 21/3, Academic Press, https://doi.org/10.1016/j.nbd.2005.08.006.
International commission on Radiological Protection (ICRP). (2007), “The 2007 recommendations of the International Commission on Radiological Protection.”, Ann ICRP 37, ICRP Publication 103.
Ismail, A. F. and S. M. El-Sonbaty (2016), “Fermentation enhances Ginkgo biloba protective role on γ-irradiation induced neuroinflammatory gene expression and stress hormones in rat brain”, Journal of photochemistry and photobiology. B, Biology, Vol. 158, Elsevier, Amsterdam, https://doi.org/10.1016/j.jphotobiol.2016.02.039.
Jenrow, K. A. et al. (2013), "Selective Inhibition of Microglia-Mediated Neuroinflammation Mitigates Radiation-Induced Cognitive Impairment", Radiation Research, Vol. 179/5, BioOne, https://doi.org/10.1667/RR3026.1.
Ji, J. et al. (2014), "Forced running exercise attenuates hippocampal neurogenesis impairment and the neurocognitive deficits induced by whole-brain irradiation via the BDNF-mediated pathway", Biochemical and Biophysical Research Communications, Vol. 443/2, Elsevier, Amsterdam, https://doi.org/10.1016/j.bbrc.2013.12.031.
Jiang, Q. et al. (2006), “UV radiation down-regulates Dsg-2 via Rac/NADPH oxidase-mediated generation of ROS in human lens epithelial cells”, International Journal of Molecular Medicine, Vol. 18/2, Spandidos Publishing Ltd, Athens, https://doi.org/10.3892/ijmm.18.2.381.
Serment-Guerrero, J. et al. (2012), "Evidence of DNA double strand breaks formation in Escherichia coli bacteria exposed to alpha particles of different LET assessed by the SOS response", Applied Radiation and Isotopes, Vol. 71, Elsevier, Amsterdam, https://doi.org/10.1016/j.apradiso.2012.05.007.
Kalm, M., K. Roughton and K. Blomgren. (2013), "Lipopolysaccharide sensitized male and female juvenile brains to ionizing radiation", Cell Death & Disease, Vol. 4/12, https://doi.org/10.1038/cddis.2013.482.
Kang, L. et al. (2020), “Ganoderic acid A protects lens epithelial cells from UVB irradiation and delays lens opacity”, Chinese journal of natural medicines, Vol. 18/12, Elsevier, Amsterdam, https://doi.org/10.1016/S1875-5364(20)60037-1.
Kanzawa, T. et al. (2006), "Ionizing radiation induces apoptosis and inhibits neuronal differentiation in rat neural stem cells via the c-Jun NH2-terminal kinase (JNK) pathway", Oncogene, Vol. 25/26, Springer Nature, https://doi.org/10.1038/sj.onc.1209414.
Karimi, N. et al. (2017), “Radioprotective effect of hesperidin on reducing oxidative stress in the lens tissue of rats”, International Journal of Pharmaceutical Investigation, Vol. 7/3, Phcog Net, Bengaluru, https://doi.org/10.4103/jphi.JPHI_60_17.
Katsura, M. et al. (2021), "Recognizing Radiation-induced Changes in the Central Nervous System: Where to Look and What to Look For", RadioGraphics, Vol. 41/1, https://doi.org/10.1148/rg.2021200064.
Kiffer, F. et al. (2019a), "Late Effects of 16O-Particle Radiation on Female Social and Cognitive Behavior and Hippocampal Physiology", Radiation Research, Vol. 191/3, BioOne, Washington, https://doi.org/10.1667/RR15092.1.
Kiffer, F., M. Boerma and A. Allen. (2019b), "Behavioral effects of space radiation: A comprehensive review of animal studies", Life Sciences in Space Research, Vol. 21, Elsevier, Amsterdam, https://doi.org/10.1016/j.lssr.2019.02.004.
Komatsu, W. et al. (2017), “Nasunin inhibits the lipopolysaccharide-induced pro-inflammatory mediator production in RAW264 mouse macrophages by suppressing ROS-mediated activation of PI3 K/Akt/NF-κB and p38 signaling pathways”, Bioscience, Biotechnology, and Biochemistry, Vol. 81/10, Elsevier, https://doi.org/10.1080/09168451.2017.1362973
Kozbenko, T. et al. (2022), "Deploying elements of scoping review methods for adverse outcome pathway development: a space travel case example", International Journal of Radiation Biology, Vol. 98/12, https://doi.org/10.1080/09553002.2022.2110306.
Krukowski, K. et al. (2018a), "Female mice are protected from space radiation-induced maladaptive responses", Brain, Behavior, and Immunity, Vol. 74, Academic Press Inc., https://doi.org/10.1016/j.bbi.2018.08.008.
Kyrkanides, S. et al. (1999), "TNFα and IL-1β mediate intercellular adhesion molecule-1 induction via microglia-astrocyte interaction in CNS radiation injury", Journal of Neuroimmunology, Vol. 95/1–2, Elsevier, Amsterdam, https://doi.org/10.1016/S0165-5728(98)00270-7.
Kyrkanides, S. et al. (2002), "Cyclooxygenase-2 modulates brain inflammation-related gene expression in central nervous system radiation injury", Molecular Brain Research, Vol. 104/2, Elsevier, https://doi.org/10.1016/S0169-328X(02)00353-4.
Lawrence, T. & Gilroy D. W. (2007) “Chronic inflammation: a failure of resolution?” International journal of experimental pathology, Vol. 88/2, John Wiley & Sons, Hoboken, https://doi.org/10.1111/j.1365-2613.2006.00507.x.
Lee, W. H. et al. (2010), "Irradiation induces regionally specific alterations in pro-inflammatory environments in rat brain", International Journal of Radiation Biology, Vol. 86/2, Informa, London, https://doi.org/10.3109/09553000903419346.
Lee, K., A. Lee and I. Choi. (2017), "Melandrii Herba Extract Attenuates H2O2-Induced Neurotoxicity in Human Neuroblastoma SH-SY5Y Cells and Scopolamine-Induced Memory Impairment in Mice", Molecules, Vol. 22/10, MDPI, Basel, https://doi.org/10.3390/molecules22101646.
Lee, K. H., M. Cha and B. H. Lee. (2021), "Crosstalk between Neuron and Glial Cells in Oxidative Injury and Neuroprotection", International Journal of Molecular Sciences, Vol. 22/24, https://doi.org/10.3390/ijms222413315.
Lehtinen, M. and A. Bonni. (2006), "Modeling Oxidative Stress in the Central Nervous System", Current Molecular Medicine, Vol. 6/8, https://doi.org/10.2174/156652406779010786.
Li, J. et al. (2013), "Oxidative Stress and Neurodegenerative Disorders", International Journal of Molecular Sciences, Vol. 14/12, https://doi.org/10.3390/ijms141224438.
Liguori, I. et al. (2018), "Oxidative stress, aging, and diseases", Clinical Interventions in Aging, Vol.13, https://doi.org/10.2147/CIA.S158513.
Limoli, C. L. et al. (2004), “Radiation response of neural precursor cells: linking cellular sensitivity to cell cycle checkpoints, apoptosis and oxidative stress”, Radiation research, Vol. 161/1, Radiation Research Society, Bozeman, https://doi.org/10.1667/rr3112.
Limoli, C. L. et al. (2007), “Redox changes induced in hippocampal precursor cells by heavy ion irradiation”, Radiation and environmental biophysics, Vol. 46/2, Springer, London, https://doi.org/10.1007/s00411-006-0077-9.
Liu, J. L. et al. (2010), "Tamoxifen alleviates irradiation-induced brain injury by attenuating microglial inflammatory response in vitro and in vivo", Brain Research, Vol. 1316, Elsevier B.V., https://doi.org/10.1016/j.brainres.2009.12.055.
Long, H.-Z. et al. (2021), "PI3K/AKT Signal Pathway: A Target of Natural Products in the Prevention and Treatment of Alzheimer’s Disease and Parkinson’s Disease", Frontiers in Pharmacology, Vol. 12, Frontiers, https://doi.org/10.3389/fphar.2021.648636.
Madsen, T. M. et al. (2003), "Arrested neuronal proliferation and impaired hippocampal function following fractionated brain irradiation in the adult rat", Neuroscience, Vol. 119/3, Elsevier Ltd, https://doi.org/10.1016/S0306-4522(03)00199-4.
Manda, K. et al. (2007a), “Melatonin attenuates radiation-induced learning deficit and brain oxidative stress in mice”, Acta neurobiologiae experimentalis, Vol. 67/1, Nencki Institute of Experimental Biology, Warsaw, pp. 63 –70.
Manda, K. et al. (2007b), "Radiation-induced cognitive dysfunction and cerebellar oxidative stress in mice: Protective effect of α-lipoic acid", Behavioural Brain Research, Vol. 177/1, Elsevier, Amsterdam, https://doi.org/10.1016/j.bbr.2006.11.013.
Manda, K., M. Ueno and K. Anzai (2008), “Memory impairment, oxidative damage and apoptosis induced by space radiation: ameliorative potential of alpha-lipoic acid”, Behavioural brain research, Vol. 187/2, Elsevier, Amsterdam, https://doi.org/10.1016/j.bbr.2007.09.033.
Mazzucchelli, C. and R. Brambilla. (2000), "Ras-related and MAPK signalling in neuronal plasticity and memory formation", Cellular and Molecular Life Sciences, Vol. 57/4, Springer Nature, https://doi.org/10.1007/PL00000722.
McHugh, D. and J. Gil. (2018), "Senescence and aging: Causes, consequences, and therapeutic avenues", Journal of Cell Biology, Vol. 217/1, Rockefeller University Press, New York, https://doi.org/10.1083/jcb.201708092.
Mielke, K. and T. Herdegen. (2000), "JNK and p38 stresskinases — degenerative effectors of signal-transduction-cascades in the nervous system", Progress in Neurobiology, Vol. 61/1, Elsevier, Amsterdam, https://doi.org/10.1016/S0301-0082(99)00042-8.
Mosconi, M. et al. (2011), "53BP1 and MDC1 foci formation in HT-1080 cells for low- and high-LET microbeam irradiations", Radiation and Environmental Biophysics, Vol. 50/3, Springer Nature, Berlin, https://doi.org/10.1007/s00411-011-0366-9.
Monje, M. L. and T. Palmer. (2003), "Radiation injury and neurogenesis", Current Opinion in Neurology, Vol. 16/2, Ovid Technologies (Wolters Kluwer Health), https://doi.org/10.1097/01.wco.0000063772.81810.b7.
Mousa, A. and M. Bakhiet. (2013), "Role of Cytokine Signaling during Nervous System Development", International Journal of Molecular Sciences, Vol. 14/7, MDPI, Basel, https://doi.org/10.3390/ijms140713931.
Nagane, M. et al. (2021), "DNA damage response in vascular endothelial senescence: Implication for radiation-induced cardiovascular diseases", Journal of Radiation Research, Vol. 62/4, Oxford University Press, Oxford, https://doi.org/10.1093/jrr/rrab032
Nathan, C. and A. Ding. (2010) “Nonresolving inflammation.” Cell, Vol. 140/6,Cell press, Cambridge, https://doi.org/10.1016/j.cell.2010.02.029
National Council on Radiation Protection and Measures (NCRP). (2016). Commentary No. 25 – Potential for central nervous system effects from radiation exposure during space activities phase I: Overview.
Nikjoo, H. et al. (2001), "Computational approach for determining the spectrum of DNA damage induced by ionizing radiation.", Radiation Research, Vol. 156/5 Pt 2, BioOne, Washington, https://doi.org/10.1667/0033-7587(2001)156[0577:cafdts]2.0.co;2
Nikjoo, H. et al. (2016), "Radiation track, DNA damage and response—a review", Reports on Progress in Physics, Vol. 79/11, IOP Publishing, Bristol, https://doi.org/10.1088/0034-4885/79/11/116601.
Nebreda, A. R. and A. Porras. (2000), "p38 MAP kinases: beyond the stress response", Trends in Biochemical Sciences, Vol. 25/6, Elsevier, Amsterdam, https://doi.org/10.1016/S0968-0004(00)01595-4.
Parihar, V. K. et al. (2016), "Cosmic radiation exposure and persistent cognitive dysfunction", Scientific Reports, Vol. 6/1, Nature Publishing Group, https://doi.org/10.1038/srep34774.
Parihar, V. K. et al. (2018), "Persistent nature of alterations in cognition and neuronal circuit excitability after exposure to simulated cosmic radiation in mice", Experimental Neurology, Vol. 305, Elsevier B.V., https://doi.org/10.1016/j.expneurol.2018.03.009.
Parihar, V. K. et al. (2020), "Sex-Specific Cognitive Deficits Following Space Radiation Exposure", Frontiers in behavioral neuroscience, Vol. 14, Frontiers, https://doi.org/10.3389/fnbeh.2020.535885.
Park, D. H. et al. (2021), "Neuroprotective Effect of Gallocatechin Gallate on Glutamate-Induced Oxidative Stress in Hippocampal HT22 Cells", Molecules, Vol. 26/5, MDPI, Basel, https://doi.org/10.3390/molecules26051387.
Patterson, S. L. (2015), "Immune dysregulation and cognitive vulnerability in the aging brain: Interactions of microglia, IL-1β, BDNF and synaptic plasticity", Neuropharmacology, Vol. 96, Elsevier B.V., https://doi.org/10.1016/j.neuropharm.2014.12.020.
Ping, Z. et al. (2020), "Oxidative Stress in Radiation-Induced Cardiotoxicity", Oxidative Medicine and Cellular Longevity, Vol. 2020, Hindawi, London, https://doi.org/10.1155/2020/3579143
Pius-Sadowska, E. et al. (2016), "Alteration of Selected Neurotrophic Factors and their Receptor Expression in Mouse Brain Response to Whole-Brain Irradiation", Radiation Research, Vol. 186/5, BioOne, https://doi.org/10.1667/RR14457.1.
Prieto, G. A. and C. W. Cotman. (2017), "Cytokines and cytokine networks target neurons to modulate long-term potentiation", Cytokine & Growth Factor Reviews, Vol. 34, Elsevier, Amsterdam, https://doi.org/10.1016/j.cytogfr.2017.03.005.
Raber, J. et al. (2004), "Radiation-induced cognitive impairments are associated with changes in indicators of hippocampal neurogenesis", Radiation Research, Vol. 162/1, Allen Press, https://doi.org/10.1667/RR3206.
Raber, J. et al. (2019), "Combined Effects of Three High-Energy Charged Particle Beams Important for Space Flight on Brain, Behavioral and Cognitive Endpoints in B6D2F1 Female and Male Mice", Frontiers in physiology, Vol. 10, Frontiers, https://doi.org/10.3389/fphys.2019.00179.
Rai, S. N. et al. (2019), "The Role of PI3K/Akt and ERK in Neurodegenerative Disorders", Neurotoxicity Research, Vol. 35/3, Elsevier, Amsterdam, https://doi.org/10.1007/s12640-019-0003-y.
Ramalingam, M. and S.-J. Kim. (2012), "Reactive oxygen/nitrogen species and their functional correlations in neurodegenerative diseases", Journal of Neural Transmission, Vol. 119/8, Springer Nature, Berlin, https://doi.org/10.1007/s00702-011-0758-7.
Ramanan, S. et al. (2008), "PPARα ligands inhibit radiation-induced microglial inflammatory responses by negatively regulating NF-κB and AP-1 pathways", Free Radical Biology and Medicine, Vol. 45/12, Elsevier B.V., https://doi.org/10.1016/j.freeradbiomed.2008.09.002.
Rodgers, E. E. and A. B. Theibert. (2002), "Functions of PI 3‐kinase in development of the nervous system", International Journal of Developmental Neuroscience, Vol. 20/3–5, Wiley, https://doi.org/10.1016/S0736-5748(02)00047-3.
Rogakou, E. P. et al. (1999), "Megabase Chromatin Domains Involved in DNA Double-Strand Breaks in Vivo", Journal of Cell Biology, Vol. 146/5, Rockefeller University Press, New York, https://doi.org/10.1083/jcb.146.5.905.
Rola, R. et al. (2004), "Radiation-induced impairment of hippocampal neurogenesis is associated with cognitive deficits in young mice", Experimental Neurology, Vol. 188/2, Academic Press Inc., https://doi.org/10.1016/j.expneurol.2004.05.005.
Romanella, S. M. et al. (2020), "Noninvasive Brain Stimulation & Space Exploration: Opportunities and Challenges", Neuroscience & Biobehavioral Reviews, Vol. 119, https://doi.org/10.1016/j.neubiorev.2020.09.005.
Rothkamm, K. and M. Löbrich. (2003), "Evidence for a lack of DNA double-strand break repair in human cells exposed to very low x-ray doses", Proceedings of the National Academy of Sciences, Vol. 100/9, National Academy of Sciences, https://doi.org/0.1073/pnas.0830918100.
Rübe, C. E. et al. (2008), "DNA Double-Strand Break Repair of Blood Lymphocytes and Normal Tissues Analysed in a Preclinical Mouse Model: Implications for Radiosensitivity Testing", Clinical Cancer Research, Vol. 14/20, American Association for Cancer Research, Washington, https://doi.org/10.1158/1078-0432.CCR-07-5147.
Ryan, S. M. et al. (2013), "Negative regulation of TLX by IL-1β correlates with an inhibition of adult hippocampal neural precursor cell proliferation", Brain, Behavior, and Immunity, Vol. 33, Elsevier, Amsterdam, https://doi.org/10.1016/j.bbi.2013.03.005.
Sabirzhanov, B. et al. (2020), "Irradiation-Induced Upregulation of miR-711 Inhibits DNA Repair and Promotes Neurodegeneration Pathways", International Journal of Molecular Sciences, Vol. 21/15, Multidisciplinary Digital Publishing Institute (MDPI) AG, Basel, https://doi.org/10.3390/ijms21155239.
Saraiva, C. et al. (2019), "Histamine modulates hippocampal inflammation and neurogenesis in adult mice", Scientific Reports, Vol. 9/1, Springer Nature, Berlin, https://doi.org/10.1038/s41598-019-44816-w.
Schmidt-Ullrich, R. K. et al. (2000), "Signal transduction and cellular radiation responses.", Radiation research, Vol. 153/3, BioOne, https://doi.org/10.1667/0033-7587(2000)153[0245:stacrr]2.0.co;2
Schnegg, C. I. et al. (2012), "PPARδ prevents radiation-induced proinflammatory responses in microglia via transrepression of NF-κB and inhibition of the PKCα/MEK1/2/ERK1/2/AP-1 pathway", Free Radical Biology and Medicine, Vol. 52/9, Pergamon, https://doi.org/10.1016/J.FREERADBIOMED.2012.02.032.
Sherrin, T., T. Blank and C. Todorovic. (2011), "c-Jun N-terminal kinases in memory and synaptic plasticity", Reviews in the Neurosciences, Vol. 22/4, De Gruyter, https://doi.org/10.1515/rns.2011.032.
Shi, Q. et al. (2017), "Complement C3 deficiency protects against neurodegeneration in aged plaque-rich APP/PS1 mice", Science Translational Medicine, Vol. 9/392, American Association for the Advancement of Science, Washington, https://doi.org/10.1126/scitranslmed.aaf6295.
Simpson, D. S. A. and P. L. Oliver. (2020), "ROS Generation in Microglia: Understanding Oxidative Stress and Inflammation in Neurodegenerative Disease", Antioxidants, Vol. 9/8, https://doi.org/10.3390/antiox9080743.
Slezak, J. et al. (2017), “Potential markers and metabolic processes involved in the mechanism of radiation-induced heart injury”, Canadian journal of physiology and pharmacology, Vol. 95/10, Canadian Science Publishing, Ottawa, https://doi.org/10.1139/cjpp-2017-0121.
Sutherland, B. M. et al. (2000), "Clustered DNA damages induced in isolated DNA and in human cells by low doses of ionizing radiation", Proceedings of the National Academy of Sciences, Vol. 97/1, National Academy of Sciences, https://doi.org/10.1073/pnas.97.1.103.
Suman, S. et al. (2013), “Therapeutic and space radiation exposure of mouse brain causes impaired DNA repair response and premature senescence by chronic oxidant production”, Aging, Vol. 5/8, Impact Journals, Orchard Park, https://doi.org/10.18632/aging.100587.
Taepavarapruk, P. and C. Song. (2010), "Reductions of acetylcholine release and nerve growth factor expression are correlated with memory impairment induced by interleukin-1β administrations: effects of omega-3 fatty acid EPA treatment", Journal of Neurochemistry, Vol. 112/4, Wiley https://doi.org/10.1111/j.1471-4159.2009.06524.x.
Tan, H. et al. (2014), "Critical role of inflammatory cytokines in impairing biochemical processes for learning and memory after surgery in rats", Journal of Neuroinflammation, Vol. 11/1, Springer Nature, https://doi.org/10.1186/1742-2094-11-93.
Tian, R. et al. (2020), "miR-137 prevents inflammatory response, oxidative stress, neuronal injury and cognitive impairment via blockade of Src-mediated MAPK signaling pathway in ischemic stroke", Aging, Vol. 12/11, https://doi.org/10.18632/aging.103301.
Tomé, W. A. et al. (2015), "Hippocampal-dependent neurocognitive impairment following cranial irradiation observed in pre-clinical models: current knowledge and possible future directions", The British Journal of Radiobiology, Vol. 89/1057, British Institute of Radiology, https://doi.org/10.1259/bjr.20150762.
Toricelli, M., Pereira, A. A. R., Souza Abrao, G., Malerba, H. N., Maia, J., Buck, H. S., & Viel, T. A. (2021). Mechanisms of neuroplasticity and brain degeneration: strategies for protection during the aging process. Neural regeneration research, 16(1), 58–67. https://doi.org/10.4103/1673-5374.286952.
Turnquist, C., B. T. Harris and C. C. Harris. (2020), "Radiation-induced brain injury: current concepts and therapeutic strategies targeting neuroinflammation", Neuro-Oncology Advances, Vol. 2/1, Oxford University Press, Oxford, https://doi.org/10.1093/noajnl/vdaa057.
United Nations Scientific Committee on the Effects of Atomic Radiation (UNSCEAR). (2008), “Sources and effects of ionizing radiation”, UNSCEAR 2008 Report, Vol 1, UN Publications.
Valerie, K. et al. (2007), "Radiation-induced cell signaling: inside-out and outside-in", Molecular Cancer Therapeutics, Vol. 6/3, American Association for Cancer Research, https://doi.org/10.1158/1535-7163.MCT-06-0596
Valliéres, L. et al. (2002), "Reduced hippocampal neurogenesis in adult transgenic mice with chronic astrocytic production of interleukin-6", Journal of Neuroscience, Vol. 22/2, Society for Neuroscience, Washington, https://doi.org/10.1523/jneurosci.22-02-00486.2002.
van Neerven, S. et al. (2010), "Inflammatory cytokine release of astrocytes in vitro is reduced by all-trans retinoic acid", Journal of Neuroimmunology, Vol. 229/1–2, Elsevier B.V., https://doi.org/10.1016/j.jneuroim.2010.08.005.
Wang, Y. L. et al. (2017), "Protective Effect of Curcumin Against Oxidative Stress-Induced Injury in Rats with Parkinson’s Disease Through the Wnt/ β-Catenin Signaling Pathway", Cellular Physiology and Biochemistry, Vol. 43/6, https://doi.org/10.1159/000484302.
Wang, H. et al. (2019a), “Radiation-induced heart disease: a review of classification, mechanism and prevention”, International Journal of Biological Sciences, Vol. 15/10, Ivyspring International Publisher, Sydney, https://doi.org/10.7150/ijbs.35460.
Whoolery, C. W. et al. (2017), "Whole-body exposure to 28Si-radiation dose-dependently disrupts dentate gyrus neurogenesis and proliferation in the short term and new neuron survival and contextual fear conditioning in the long term", Radiation Research, Vol. 188/5, Radiation Research Society, https://doi.org/10.1667/RR14797.1.
Wilkinson, B., Hill, M.A., and Parsons, J.L. (2023), “The Cellular Response to Complex DNA Damage Induced by Ionising Radiation” International Journal of Molecular Sciences Vol. 24/4920, Multidisciplinary Digital Publishing Institute (MDPI) AG, Basel, http://doi.org/10.3390/ijms24054920.
Winocur, G. et al. (2006), "Inhibition of neurogenesis interferes with hippocampus-dependent memory function", Hippocampus, Vol. 16/3, https://doi.org/10.1002/HIPO.20163.
Wong, G., Y. Goldshmit and A. M. Turnley. (2004), "Interferon-γ but not TNFα promotes neuronal differentiation and neurite outgrowth of murine adult neural stem cells", Experimental Neurology, Vol. 187/1, Elsevier, Amsterdam, https://doi.org/10.1016/j.expneurol.2004.01.009.
Wu, M. D. et al. (2012), "Adult murine hippocampal neurogenesis is inhibited by sustained IL-1β and not rescued by voluntary running", Brain, Behavior, and Immunity, Vol. 26/2, Elsevier Inc., Amsterdam, https://doi.org/10.1016/j.bbi.2011.09.012.
Xu, B. et al. (2019), "Oxidation Stress-Mediated MAPK Signaling Pathway Activation Induces Neuronal Loss in the CA1 and CA3 Regions of the Hippocampus of Mice Following Chronic Cold Exposure", Brain Sciences, Vol. 9/10, MDPI, Basel, https://doi.org/10.3390/brainsci9100273.
Yang, H. et al. (2020), “Cytoprotective role of humanin in lens epithelial cell oxidative stress-induced injury”, Molecular medicine reports, Vol. 22/2, Spandidos Publishing Ltd, Athens, https://doi.org/10.3892/mmr.2020.11202.
Zanni, G. et al. (2015), "Lithium increases proliferation of hippocampal neural stem/progenitor cells and rescues irradiation-induced cell cycle arrest in vitro", Oncotarget, Vol. 6/35, https://doi.org/10.18632/oncotarget.5191.
Zhang, L. et al. (2017), "The inhibitory effect of minocycline on radiation-induced neuronal apoptosis via AMPKα1 signaling-mediated autophagy", Scientific Reports, Vol. 7/1, Springer Nature, Berlin, https://doi.org/10.1038/s41598-017-16693-8.
Zhang, Y. et al. (2017), "Kukoamine A Prevents Radiation-Induced Neuroinflammation and Preserves Hippocampal Neurogenesis in Rats by Inhibiting Activation of NF-κB and AP-1", Neurotoxicity Research, Vol. 31/2, https://doi.org/10.1007/s12640-016-9679-4.
Zhang, Q. et al. (2018), "The effect of brain-derived neurotrophic factor on radiation-induced neuron architecture impairment is associated with the NFATc4/3 pathway", Brain Research, Vol. 1681, Elsevier, Amsterdam, https://doi.org/10.1016/j.brainres.2017.12.032.
Zhao, Z.-Y. et al. (2013), "Edaravone Protects HT22 Neurons from H 2 O 2 -induced Apoptosis by Inhibiting the MAPK Signaling Pathway", CNS Neuroscience & Therapeutics, Vol. 19/3, John Wiley & Sons, Hoboken, https://doi.org/10.1111/cns.12044.
Zhao, D. et al. (2017), "Anti-Neuroinflammatory Effects of Fucoxanthin via Inhibition of Akt/NF-κB and MAPKs/AP-1 Pathways and Activation of PKA/CREB Pathway in Lipopolysaccharide-Activated BV-2 Microglial Cells", Neurochemical Research, Vol. 42/2, Springer Nature, Berlin, https://doi.org/10.1007/s11064-016-2123-6.
Zhou, K. et al. (2017), "Radiation induces progenitor cell death, microglia activation, and blood-brain barrier damage in the juvenile rat cerebellum", Scientific Reports, Vol. 7, Springer Nature, London, https://doi.org/10.1038/srep46181.
Zhu, Y. et al. (2012), "APOE genotype alters glial activation and loss of synaptic markers in mice", Glia, Vol. 60/4, John Wiley & Sons, Inc., Hoboken, https://doi.org/10.1002/glia.22289.
Zigman, S. et al. (1995), “Damage to cultured lens epithelial cells of squirrels and rabbits by UV-A (99.9%) plus UV-B (0.1%) radiation and alpha tocopherol protection”, Molecular and cellular biochemistry, Vol. 143, Springer, London, https://doi.org/10.1007/BF00925924.
Zonis, S. et al. (2015), "Chronic intestinal inflammation alters hippocampal neurogenesis", Journal of Neuroinflammation, Vol. 12/1, Springer Nature, Berlin, https://doi.org/10.1186/s12974-015-0281-0.